One subsystem of iECW_1372, a genome-scale metabolic model of Escherichia coli W: 12 reactions and 12 genes.

- D-Glucose 6-phosphate + NADP+ <-> 6-phospho-D-glucono-1,5-lactone + H+ + NADPH in the cytosol. Glucose 6-phosphate dehydrogenase (EC 1.1.1.363, 1.1.1.49), encoded by zwf [ECW_m2026].
- 6-phospho-D-glucono-1,5-lactone + H2O -> 6-Phospho-D-gluconate + H+ in the cytosol. 6-phosphogluconolactonase (EC 3.1.1.31), encoded by pgl [ECW_m0822].
- 6-Phospho-D-gluconate -> 2-Dehydro-3-deoxy-D-gluconate 6-phosphate + H2O in the cytosol. 6-phosphogluconate dehydratase (EC 4.2.1.12), encoded by edd [ECW_m2025].
- 2-Dehydro-3-deoxy-D-gluconate 6-phosphate -> Glyceraldehyde 3-phosphate + Pyruvate in the cytosol. 2-dehydro-3-deoxy-phosphogluconate aldolase (EC 4.1.2.14, 4.1.2.55), encoded by eda [ECW_m2024].
- Glyceraldehyde 3-phosphate + Sedoheptulose 7-phosphate <-> D-Erythrose 4-phosphate + D-Fructose 6-phosphate in the cytosol. Transaldolase (EC 2.2.1.2), encoded by talA [ECW_m2683] or talB [ECW_m0009].
- Sedoheptulose 1,7-bisphosphate <-> Dihydroxyacetone phosphate + D-Erythrose 4-phosphate in the cytosol. Sedoheptulose 1,7-bisphosphate D-glyceraldehyde-3-phosphate-lyase (EC 4.1.2.13), encoded by fbaA [ECW_m3180].
- D-Erythrose 4-phosphate + D-Xylulose 5-phosphate <-> D-Fructose 6-phosphate + Glyceraldehyde 3-phosphate in the cytosol. Transketolase (EC 2.2.1.1), encoded by tktB [ECW_m2684].
- Alpha-D-Ribose 5-phosphate + D-Xylulose 5-phosphate <-> Glyceraldehyde 3-phosphate + Sedoheptulose 7-phosphate in the cytosol. Transketolase (EC 2.2.1.1), encoded by tktB [ECW_m2684].
- ATP + Sedoheptulose 7-phosphate -> ADP + H+ + Sedoheptulose 1,7-bisphosphate in the cytosol. Phosphofructokinase (s7p) (EC 2.7.1.11), encoded by pfkA [ECW_m4268].
- 6-Phospho-D-gluconate + NADP+ -> CO2 + NADPH + D-Ribulose 5-phosphate in the cytosol. Phosphogluconate dehydrogenase (EC 1.1.1.44, 1.1.1.351), encoded by gnd [ECW_m2189].
- D-Ribulose 5-phosphate <-> D-Xylulose 5-phosphate in the cytosol. Ribulose 5-phosphate 3-epimerase (EC 5.1.3.1), encoded by rpe [ECW_m3641].
- Alpha-D-Ribose 5-phosphate <-> D-Ribulose 5-phosphate in the cytosol. Ribose-5-phosphate isomerase (EC 5.3.1.6), encoded by rpiA [ECW_m3169].

Genes: eda, edd, fbaA, zwf, gnd, pfkA, pgl, rpe, rpiA, talA, talB, tktB

Subsystem: Pentose Phosphate Pathway